2',3'-cyclic-nucleotide 2'-phosphodiesterase
Rhea reaction RHEA:27882

Enzyme classification: EC 3.1.4.16, 2',3'-cyclic-nucleotide 2'-phosphodiesterase
Equation: 2',3'-cyclophospho-CMP + H2O = 3'-CMP + H(+)
Left side:
- 2',3'-cyclophospho-CMP [2',3'-cyclic CMP(1−)]: CHEBI:60877; formula C9H11N3O7P, charge -1; SMILES Nc1ccn([C@@H]2O[C@H](CO)[C@H]3OP(=O)([O-])O[C@H]32)c(=O)n1
- H2O [water]: CHEBI:15377; formula H2O, charge 0; SMILES O
Right side:
- 3'-CMP [3'-CMP(2−)]: CHEBI:60875; formula C9H12N3O8P, charge -2; SMILES Nc1ccn([C@@H]2O[C@H](CO)[C@@H](OP(=O)([O-])[O-])[C@H]2O)c(=O)n1
- H(+) [hydron]: CHEBI:15378; formula H, charge 1; SMILES [H+]
Reaction SMILES (left to right): NC1=NC(=O)N([C@@H]2O[C@H](CO)[C@H]3OP(=O)([O-])O[C@H]32)C=C1.[H]O[H]>>NC1=NC(=O)N([C@@H]2O[C@H](CO)[C@@H](OP(=O)([O-])[O-])[C@H]2O)C=C1.[H+]
Status: approved, chemically balanced.
Gene Ontology function: GO:0008663 2',3'-cyclic-nucleotide 2'-phosphodiesterase activity
Cross-references: EcoCyc RXN-14112; MetaCyc RXN-14112; KEGG R03929
Specific form of: a nucleoside 2',3'-cyclic phosphate + H2O = a nucleoside 3'-phosphate + H(+) (RHEA:19621)
